Collagen type V trimer variant 1
Organism: Bos taurus
Complex Portal accession: CPX-3300
Also called: Type V collagen variant 1
Assembly: Heterotrimer

Form the fibrils of tendon, ligaments and bones, also present in skin. In bones the fibrils are mineralized with calcium hydroxyapatite.

Properties: Triple-helices consisting of about 1000 amino acids per chain forming a coiled coil structure. Each polypeptide forms a left-handed helix in which every third residue, glycine, comes into the centre of the superhelix. Propeptides (telopeptides) at both ends of the molecular precursor undergo highly complex fibrillogenesis but a significant globular region remains uncleaved. Type V collagens are located within heterotypic fibrils and might actually constitute the core of fibrils.

Gene Ontology: collagen type V trimer (GO:0005588); collagen fibril organization (GO:0030199); extracellular matrix structural constituent (GO:0005201)

Components:
COL5A2 (UniProt F1N2Y2), 1 copy
COL5A1 (UniProt G3MZI7), 2 copies

Evidence: biological system reconstruction evidence based on inference from background scientific knowledge used in manual assertion (ECO:0005547)
References: PMID 37158802, PMID 1916105, PMID 17876790